Strategies for targeting profibrotic signaling pathways
Antifibrotic therapy to normalize the tumor microenvironment. Anette Hauge, et al. J Transl Med. 2020;18:207. PMC7240990, Fig. 3

Strategies for targeting profibrotic signaling pathways. The two most important profibrotic signaling pathways are the hedgehog (Hh) pathway and the transforming growth factor-β (TGF-β) pathway. Binding of the Hh ligand to its receptor Patched (Ptc) enables the transmembrane protein Smoothened to activate the Gli transcription factors, ultimately leading to proliferation of cancer-associated fibroblasts (CAFs) and deposition of extracellular matrix components. Similarly, activation of the TGF-β pathway, mediated by the Smad proteins, activates CAFs and may cause tumor fibrosis. Several inhibitors of the Hh pathway have been developed, the most interesting being the Smoothened inhibitor IPI-926. The TGF-β pathway can be inhibited by angiotensin II receptor I blockers (ARBs) such as losartan, by halofuginone (a derivative of febrifugine), and by activating vitamin D receptor (VDR) signaling. Furthermore, high focal adhesion kinase (FAK) signaling in CAFs and parenchymal cancer cells may advance the formation of a fibrotic tumor microenvironment, and the FAK inhibitor defactinib is an efficient inhibitor of this pathway
